Pathway: UMP biosynthesis via de novo pathway
Organism: Oceanobacillus iheyensis (strain DSM 14371 / CIP 107618 / JCM 11309 / KCTC 3954 / HTE831)

Class: Pyrimidine metabolism

Sub-pathway: (S)-dihydroorotate from bicarbonate
Step 1 of 3: Carbamoyl phosphate synthase small chain, gene carA (OB1490), UniProt Q8CXH8, EC 6.3.5.5
  hydrogencarbonate + L-glutamine + 2 ATP + H2O = carbamoyl phosphate + L-glutamate + 2 ADP + phosphate + 2 H(+) [RHEA:18633]
  L-glutamine + H2O = L-glutamate + NH4(+) [RHEA:15889]
  Function: Small subunit of the glutamine-dependent carbamoyl phosphate synthetase (CPSase). CPSase catalyzes the formation of carbamoyl phosphate from the ammonia moiety of glutamine, carbonate, and phosphate donated by ATP, constituting the first step of 2 biosynthetic pathways, one leading to arginine and/or urea and the other to pyrimidine nucleotides. The small subunit (glutamine amidotransferase) binds and cleaves glutamine to supply the large subunit with the substrate ammonia.
  Evidence for the pathway: by sequence model
Step 2 of 3: Aspartate carbamoyltransferase catalytic subunit, gene pyrB (OB1488), UniProt Q8ER38, EC 2.1.3.2
  carbamoyl phosphate + L-aspartate = N-carbamoyl-L-aspartate + phosphate + H(+) [RHEA:20013]
  Function: Catalyzes the condensation of carbamoyl phosphate and aspartate to form carbamoyl aspartate and inorganic phosphate, the committed step in the de novo pyrimidine nucleotide biosynthesis pathway.
  Evidence for the pathway: by sequence model

Sub-pathway: orotate from (S)-dihydroorotate (NAD(+) route)
Step 1 of 1: Dihydroorotate dehydrogenase B (NAD(+)), catalytic subunit, gene pyrD (OB1493), UniProt Q8CWG1, EC 1.3.1.14
  (S)-dihydroorotate + NAD(+) = orotate + NADH + H(+) [RHEA:13513]
  Cofactors: FMN
  Location: Cytoplasm
  Function: Catalyzes the conversion of dihydroorotate to orotate with NAD(+) as electron acceptor.

Sub-pathway: UMP from orotate
Step 1 of 2: Orotate phosphoribosyltransferase, gene pyrE (OB1495), UniProt Q8ER35, EC 2.4.2.10
  orotidine 5'-phosphate + diphosphate = orotate + 5-phospho-alpha-D-ribose 1-diphosphate [RHEA:10380]
  Cofactors: Mg(2+)
  Evidence for the pathway: by sequence model
Step 2 of 2: Orotidine 5'-phosphate decarboxylase, gene pyrF (OB1494), UniProt Q8ER36, EC 4.1.1.23
  orotidine 5'-phosphate + H(+) = UMP + CO2 [RHEA:11596]
  Function: Catalyzes the decarboxylation of orotidine 5'-monophosphate (OMP) to uridine 5'-monophosphate (UMP).
  Evidence for the pathway: by sequence model
